A biochemical reaction

[Equation]
L-3-Aminoisobutanoate + 2-Oxoglutarate <=> (S)-Methylmalonate semialdehyde + L-Glutamate

[Compounds]
* L-Glutamate (C00025, C5H9NO4)
* 2-Oxoglutarate (C00026, C5H6O5)
* L-3-Aminoisobutanoate (C03284, C4H9NO2)
* (S)-Methylmalonate semialdehyde (C06002, C4H6O3)

[Substrate-product pairs]
* L-Glutamate / 2-Oxoglutarate (RC00006)
* L-3-Aminoisobutanoate / (S)-Methylmalonate semialdehyde (RC00160)

[Pathways]
* Valine, leucine and isoleucine degradation (map00280)
* Metabolic pathways (map01100)

This reaction is L-3-amino-isobutanoate:2-oxoglutarate aminotransferase.
KEGG reaction R04188

[Enzymes]
* (S)-3-amino-2-methylpropionate transaminase (EC 2.6.1.22)

[Orthologs]
* 4-aminobutyrate aminotransferase / (S)-3-amino-2-methylpropionate transaminase / 5-aminovalerate transaminase (gabT, K07250): E. coli gabT
* 4-aminobutyrate aminotransferase / (S)-3-amino-2-methylpropionate transaminase (ABAT, K13524): human ABAT; budding yeast UGA1

[Cross-references]
* RHEA: 13996
